Relations of Homo sapiens NCOR1 in PhosphoSitePlus, through Pathway Commons

NCOR1 has its phosphorylation controlled by AKT1 [PMID 18220336, 21983960, 23186163, 23749302, 23911959, 23940660 and 2 more]; CSNK2A1 [PMID 18669648, 19690332, 20068231, 20071362, 20363803, 21406692 and 7 more]; PRKACA [PMID 20071362, 21983960, 23129261, 23186163, 23749302, 24275569 and 4 more]; PRKCA [PMID 20071362, 21983960, 23129261, 23186163, 23749302, 24275569 and 4 more].
NCOR1 has its state changed by PRKACA [PMID 20071362, 21240272, 21925568, 21983960, 23129261, 23186163 and 8 more].